Pathway figure: Application of Deferoxamine in Tissue Regeneration Attributed to Promoted Angiogenesis
Paper: Application of Deferoxamine in Tissue Regeneration Attributed to Promoted Angiogenesis. Haijun Shen, et al. Molecules. 2024 May;29(9). PMC11085206, F2

Caption: By regulating the hypoxia-inducible factor-1α (HIF-1α) signaling pathway, deferoxamine (DFO) promotes angiogenesis and accelerates wound healing
